Type: peptide

Targets:
BB1 receptor [NMBR] (agonist, full agonist, selective; pKi 8.1-10.3; human; PMID 18055507, 21729729, 25976083)
BB2 receptor [GRPR] (agonist, full agonist; pKi 6.4-8.1; human; PMID 10454496, 7838118)
BB2 receptor [GRPR] (agonist, full agonist; pIC50 7.4-7.5; human; PMID 21729729, 19463875)
BB2 receptor [Grpr] (agonist, full agonist; pKi 6.6; rat; PMID 10454496)
BB2 receptor [Grpr] (agonist, full agonist; pKi 6.6-7.4; mouse; PMID 7838118)

Ligand: neuromedin B